Equation: 1-hydroxy-2-naphthoate + O2 = (3Z)-4-(2-carboxyphenyl)-2-oxobut-3-enoate + H(+)
Left side:
- 1-hydroxy-2-naphthoate: CHEBI:15992; formula C11H7O3, charge -1; SMILES O=C([O-])c1ccc2ccccc2c1O
- O2 [dioxygen]: CHEBI:15379; formula O2, charge 0; SMILES O=O
Right side:
- (3Z)-4-(2-carboxyphenyl)-2-oxobut-3-enoate [(3Z)-4-(2-carboxyphenyl)-2-oxobut-3-enoate(2−)]: CHEBI:58794; formula C11H6O5, charge -2; SMILES O=C([O-])C(=O)/C=C\c1ccccc1C(=O)[O-]
- H(+) [hydron]: CHEBI:15378; formula H, charge 1; SMILES [H+]
Reaction SMILES (left to right): O=C([O-])C1=C/C=C2\C=CC=C\C2=C\1O.O=O>>O=C([O-])C(=O)/C=C\C1=C(C(=O)[O-])C=CC=C1.[H+]
Status: approved, chemically balanced.

Enzymes curated in Swiss-Prot (1 proteins, 1 organisms):
- Nocardioides sp. (strain KP7): phdI (O24721; experimental; PMID:9525941)

Literature: PMID:6833175

Enzyme classification: EC 1.13.11.38, 1-hydroxy-2-naphthoate 1,2-dioxygenase
Gene Ontology function: GO:0018582 1-hydroxy-2-naphthoate 1,2-dioxygenase activity
Cross-references: MetaCyc 1.13.11.38-RXN; KEGG R07657
Rhea entry RHEA:14749.
